ppk-ppx
Escherichia coli K-12 MG1655, RegulonDB 14.5

Location: 2623044-2626656, forward strand
Promoter sequences: the transcription start is the capital letter

Genes in order:
1. ppk (b2501): polyphosphate kinase
2. ppx (b2502): exopolyphosphatase

Transcription units:
- ppk, ppx, from promoter ppkp (sigma38), start -67 from ppk, sequence attcacctgtaaatcgcaagctccagcagtttttttcccccttttctggcatagttggacAtctgccaatattgctcgcca. Weak evidence, PMID 21398637.
- ppk, ppx. Strong evidence, PMID 8380170.
